Possible Homo sapiens genes, matched automatically to the figure's text: TAM, FBP1, FBP2, DAP, MAL, PCK1, PCK2, PC, CIT, SLC1A5

Caption: Glucose metabolism in lung cancer and its potential therapeutic targets. The diagram illustrates key enzymes (e.g., HK2, PKM2, LDHA) upregulated in the glycolytic pathway of lung cancer cells, contributing to the Warburg effect. These enzymes represent promising targets for therapeutic inhibition, as discussed in Sect. 1, to disrupt tumor energy metabolism and proliferation
Paper: Targeted metabolism creates possibilities for lung cancer treatment in the precision tumor era. Xing Huang, et al. Respir Res. 2026 Jan 15;27(NA). PMC12892521, F2
Pathway figure: Glucose metabolism in lung cancer and its potential therapeutic targets
